MNXR174779: monosaccharide-transporting ATPase

Reaction: D-gulopyranose (MNXM1108196) [side 1] + H(+) (MNXM1) [side 1] + ADP (MNXM40333) [side 1] + phosphate (MNXM9) [side 1] = D-gulopyranose (MNXM1108196) [side 2] + ATP (MNXM3) [side 1] + H2O (WATER) [side 1]
Mass and charge balanced. Transport between compartments.
Compounds:
- D-gulopyranose (MNXM1108196; chebi:4191), C6H12O6, charge 0, SMILES OC[C@H]1OC(O)[C@H](O)[C@H](O)[C@H]1O
- H(+) (MNXM1; mnx:PROTON), H, charge 1, SMILES [H+]
- ADP (MNXM40333; chebi:456216), C10H12N5O10P2, charge -3, SMILES NC1=NC=NC2=C1N=CN2[C@@H]1O[C@H](COP(=O)([O-])OP(=O)([O-])[O-])[C@@H](O)[C@H]1O
- phosphate (MNXM9; chebi:43474), HO4P, charge -2, SMILES [H]OP(=O)([O-])[O-]
- ATP (MNXM3; chebi:30616), C10H12N5O13P3, charge -4, SMILES NC1=NC=NC2=C1N=CN2[C@@H]1O[C@H](COP(=O)([O-])OP(=O)([O-])OP(=O)([O-])[O-])[C@@H](O)[C@H]1O
- H2O (WATER; mnx:WATER), H2O, charge 0, SMILES [H]O[H]
EC numbers: 3.6.3.17 (Transferred entry: 7.5.2.8)

The same reaction in each source database:
- ModelSEED rxn18459 (monosaccharide-transporting ATPase; 3.6.3.17-RXN.ce.metaexp.GULOSE_GULOSE; ATP phosphohydrolase (monosaccharide-importing)): H2O [inside] + ATP [inside] + D-Gulose [outside] = ADP [inside] + Phosphate [inside] + H+ [inside] + D-Gulose [inside]
